Caption: Artemisinin biosynthetic pathways in A. annua. Artemisinin derived from MVA and MEP pathways. Enzymes marking in red are the artemisinin biosynthetic pathway genes and enzymes marking in green are the artemisinin biosynthetic branch-pathway genes. ADS: amorpha-4,11-diene synthase (AF138959); ALDH1: aldehyde dehydrogenase 1 (FJ809784); BFS: β-farnesene synthase (AY835398); CPS:β-caryophyllene synthase (AF472361); CYP71AV1: amorphadiene-12-hydroxylase (DQ453967); DBR2: artemisinic aldehyde Δ11(13) reductase (EU704257); DXR: 1-deoxy-Dxylulose-5-phosphate reductoisomerase (AF182287); DXS: 1-deoxy-D-xylulose-5-phosphate synthase (AF182286); FPS: farnesyl diphosphate synthase (U36376); GAS: germacrene A synthase (DQ447636); HMGR:3-hydroxy-3-methyl-glutaryl coenzyme A reductase (AF142473); SQS: squalene synthase (AY445505).
Paper: The SPB-Box Transcription Factor AaSPL2 Positively Regulates Artemisinin Biosynthesis in Artemisia annua L. Zongyou Lv, et al. Front Plant Sci. 2019;10:409. PMC6465324, F1
Pathway figure: Artemisinin biosynthetic pathways in A
